Reactions of EC class 3.4.99 outside named pathways (BKMS-react)

1. Ras2 + H2O = Ras2-C + aaX
   enzyme: RCE1 (EC 3.4.99.B1)
   note: natural substrates
   ids: BRENDA BS366728
2. K-Ras(farnesyl)VIM + H2O = K-Ras(farnesyl) + VIM
   enzyme: RCE1 (EC 3.4.99.B1)
   note: natural substrates
   ids: BRENDA BS366740
3. a-factor-CaaX + H2O = a-factor-C + aaX
   enzyme: RCE1 (EC 3.4.99.B1)
   note: natural substrates
   ids: BRENDA BS366727
4. a-factor + H2O = fragments of a-factor
   enzyme: RCE1 (EC 3.4.99.B1)
   note: natural substrates
   ids: BRENDA BS355679
5. Ras-CaaX + H2O = Ras-C + aaX
   enzyme: RCE1 (EC 3.4.99.B1)
   note: natural substrates
   ids: BRENDA BS366731
6. Ras + H2O = fragments of Ras
   enzyme: RCE1 (EC 3.4.99.B1)
   note: natural substrates, protein
   ids: BRENDA BS366729